Inhibition of eNOS Partially Blunts the Beneficial Effects of Nebivolol on Angiotensin II-Induced Signaling in H9c2 Cardiomyoblasts
Inhibition of eNOS Partially Blunts the Beneficial Effects of Nebivolol on Angiotensin II-Induced Signaling in H9c2 Cardiomyoblasts. Rukhsana Gul, et al. Curr Issues Mol Biol. 2022 May;44(5):2139-2152. PMC9164031, F6

Schematic diagram showing that the protective effects of nebivolol on Ang II-induced signaling are partially blunted by inhibition of eNOS and AMPK. NO production via the agonistic activation of β3-AR/AMPK/eNOS pathway by nebivolol is required for its inhibitory effects on Ang II-induced ROS generation and activation of proinflammatory cytokines, such as TNF-α and iNOS. On the contrary, inhibitory effects of nebivolol on Ang II-mediated mTORC1 signaling and hypertrophic response are completely independent of NO bioavailability.

Automatic matches of the figure's words to Homo sapiens gene names (unchecked): MTOR, RPS6, RAC1
